MNXR164489: reaction in the MetaNetX namespace

Reaction: diphosphate + AMP + pseudomonic acid B-[mAcpE] = ATP + a soluble [acyl-carrier protein] + pseudomonate B
Mass and charge balanced.
EC numbers: 6.3.2.M13

The same reaction in each source database:
- MetaCyc RXN-19872: ATP + pseudomonate B + a soluble [acyl-carrier protein] => AMP + diphosphate + pseudomonic acid B-[mAcpE]
